Kaempferol Inhibits Pancreatic Cancer Cell Growth and Migration through the Blockade of EGFR-Related Pathway In Vitro
Kaempferol Inhibits Pancreatic Cancer Cell Growth and Migration through the Blockade of EGFR-Related Pathway In Vitro. Jungwhoi Lee, et al. PLoS One. 2016;11(5):e0155264. PMC4866780, F6

. Kaempferol mechanism of action to inhibit growth and migration through the blockade of epidermal growth factor receptor-related signaling pathway in human pancreatic cancer cells.

Possible Homo sapiens genes, matched automatically to the figure's text: AKT3, AKT2, MAPK3, MAPK1, EGFR, SRC, AKT1
